Reaction: GDP (MNXM1103285) + alpha-L-Fucosyl-(1->2)-D-galactosyl-R (MNXM732227) = GDP-L-fucose (MNXM1364175) + beta-D-Galactosyl-R (MNXM96126)
Not balanced or not checked.
Compounds:
- GDP (MNXM1103285; chebi:58189), C10H12N5O11P2, charge -3, SMILES NC1=NC2=C(N=CN2[C@@H]2O[C@H](COP(=O)([O-])OP(=O)([O-])[O-])[C@@H](O)[C@H]2O)C(=O)N1
- alpha-L-Fucosyl-(1->2)-D-galactosyl-R (MNXM732227; seedM:cpd02833), C12H21O10*, charge 0, SMILES [*]O[C@@H]1O[C@H](CO)[C@H](O)[C@H](O)[C@H]1O[C@@H]1O[C@@H](C)[C@@H](O)[C@@H](O)[C@@H]1O
- GDP-L-fucose (MNXM1364175; chebi:17009), C16H25N5O15P2, charge 0, SMILES C[C@@H]1OC(OP(=O)(O)OP(=O)(O)OC[C@H]2O[C@@H](N3C=NC4=C3N=C(N)NC4=O)[C@H](O)[C@@H]2O)[C@@H](O)[C@H](O)[C@@H]1O
- beta-D-Galactosyl-R (MNXM96126; keggC:C02900), C6H11O6*, charge 0, SMILES [*]O[C@@H]1O[C@H](CO)[C@H](O)[C@H](O)[C@H]1O

The same reaction in each source database:
- ModelSEED: beta-D-Galactosyl-R + GUANOSINE_DIPHOSPHATE_FUCOSE = GDP + alpha-L-Fucosyl-(1->2)-D-galactosyl-R

Names: GDP-beta-L-fucose:beta-D-galactosyl-(1->3)-N-acetyl-beta-D-glucosaminyl-(1->3)-beta-D-galactosyl-(1->4)-beta-D-glucosyl-(1<->1)-ceramide 2-alpha-L-fucosyltransferase; GALACTOSIDE-2-L-FUCOSYLTRANSFERASE-RXN.e; type 1 galactoside alpha-(1,2)-fucosyltransferase
EC numbers: 2.4.1.69 (type 1 galactoside alpha-(1,2)-fucosyltransferase)
Source identifiers: ModelSEED rxn38108
MetaNetX MNXR182522
